Cytochrome b (gene CYTB, UniProt Q5EG37, BMDBP01504)

Organism: Bos taurus
Type: enzyme
General function: Energy production and conversion
Specific function: Component of the ubiquinol-cytochrome c reductase complex (complex III or cytochrome b-c1 complex) that is part of the mitochondrial respiratory chain. The b-c1 complex mediates electron transfer from ubiquinol to cytochrome c. Contributes to the generation of a proton gradient across the mitochondrial membrane that is then used for ATP synthesis.

Associated metabolites
Heme